Pathway figure: The ABA Receptor PYL8 Promotes Lateral Root Growth by Enhancing MYB77-Dependent Transcription of Auxin-Responsive Genes
Paper: The ABA Receptor PYL8 Promotes Lateral Root Growth by Enhancing MYB77-Dependent Transcription of Auxin-Responsive Genes. Yang Zhao, et al. Sci Signal. ;7(328):ra53-ra53. PMC4298826, F7

Caption: ABA has dual roles in controlling lateral root growth in Arabidopsis. ABA exposure promotes periods of quiescence and growth recovery in post-emergence lateral roots. The inhibitory effect of ABA on lateral root growth is mediated by the core ABA signaling pathway through the PYL receptors, PP2C co-receptors, and SnRK2 protein kinases. PYL8 has a previously undescribed function in accelerating lateral root growth during the recovery phase through activating MYB77. PYL8 directly interacts with MYB77 and enhances the activity of MYB77 to up-regulate the expression of multiple auxin-responsive genes at the time when lateral roots enter the recovery phase. MYB77 forms heterodimers with ARF7 and promotes the transcription of ARF7 target genes. At high concentrations of auxin, Aux/IAA is degraded by transport inhibitor response 1 (TIR1)– and auxin signaling F-box (AFB)–mediated ubiquitination to release the inhibition on the ARFs and induce auxin-responsive gene expression, bypassing PYL8.
